Organism: Rhodopseudomonas palustris (strain ATCC BAA-98 / CGA009)

Sub-pathway: GMP from guanine
Step 1 of 1: Xanthine-guanine phosphoribosyltransferase, gene gpt (RPA2179), UniProt Q6N7S7, EC 2.4.2.-, 2.4.2.22
  guanine + 5-phospho-alpha-D-ribose 1-diphosphate => GMP + diphosphate [RHEA:25424]
  xanthine + 5-phospho-alpha-D-ribose 1-diphosphate => XMP + diphosphate [RHEA:10800]
  hypoxanthine + 5-phospho-alpha-D-ribose 1-diphosphate => IMP + diphosphate [RHEA:17973]
  Cofactors: Mg(2+)
  Location: Cell inner membrane; Peripheral membrane protein
  Evidence for the pathway: by sequence model

Pathway: GMP biosynthesis via salvage pathway (purine metabolism) in Rhodopseudomonas palustris (strain ATCC BAA-98 / CGA009).
